EC 1.3.1.111: geranylgeranyl-bacteriochlorophyllide a reductase

Class: Oxidoreductases (EC 1.-.-.-) > Acting on the CH-CH group of donors (EC 1.3.-.-) > With NAD(+) or NADP(+) as acceptor (EC 1.3.1.-)
Reaction catalysed:
- bacteriochlorophyll a + 3 NADP(+) = geranylgeranyl-bacteriochlorophyllide a + 3 NADPH + 3 H(+)
Rhea reactions: bacteriochlorophyll a + 3 NADP(+) = geranylgeranyl-bacteriochlorophyllide a + 3 NADPH + 3 H(+) (RHEA:41356)
Comments:
- The enzyme catalyzes the successive reduction of the geranylgeraniol esterifying group to phytol, reducing three out of four double bonds, and transforming geranylgeranyl bacteriochlorophyllide a via dihydrogeranylgeranyl bacteriochlorophyllide a and tetrahydrogeranylgeranyl bacteriochlorophyllide a to bacteriochlorophyll a.
- The enzyme can also accept the pheophytin derivative geranylgeranyl bacteriopheophytin, converting it to bacteriopheophytin a.
Pathways recorded on its proteins:
- Porphyrin-containing compound metabolism; bacteriochlorophyll biosynthesis (light-independent) (3)

Swiss-Prot proteins (3 in 3 organisms):
- Cereibacter sphaeroides (strain ATCC 17023 / DSM 158 / JCM 6121 / CCUG 31486 / LMG 2827 / NBRC 12203 / NCIMB 8253 / ATH 2.4.1.) (Rhodobacter sphaeroides): bchP (Q3J184)
- Chlorobaculum tepidum (strain ATCC 49652 / DSM 12025 / NBRC 103806 / TLS) (Chlorobium tepidum): bchP (Q8KAB0)
- Rhodobacter capsulatus (strain ATCC BAA-309 / NBRC 16581 / SB1003): bchP (P26172)
